EC 4.2.3.145: ophiobolin F synthase (BRENDA)
Reaction: (2E,6E,10E,14E)-geranylfarnesyl diphosphate + H2O = ophiobolin F + diphosphate
Class: Lyases > Carbon-oxygen lyases > Acting on phosphates
Synonyms: ACLA_76850
BRENDA pathways: isoprenoid biosynthesis
MetaCyc pathways: ophiobolin F biosynthesis

Chiba, R.; Minami, A.; Gomi, K.; Oikawa, H. Identification of ophiobolin F synthase by a genome mining approach: a sesterterpene synthase from Aspergillus clavatus (2013), Org. Lett., 15, 594-597.
Organisms: Aspergillus clavatus, Aspergillus clavatus NRRL 1
Natural substrates and products: (2E,6E,10E,14E)-geranylfarnesyl diphosphate + H2O -> ophiobolin F + diphosphate [Aspergillus clavatus, Aspergillus clavatus NRRL 1]
Metals and ions: Mg2+ (used in assay conditions) [Aspergillus clavatus]
Cloning: expressed in Escherichia coli [Aspergillus clavatus]
Purification: Ni-NTA column chromatography [Aspergillus clavatus]
Names used: ACLA_76850 [Aspergillus clavatus]